PLC-gamma-2-Lyn-FcR-gamma complex

Organism: Homo sapiens

Subunits:
High affinity immunoglobulin gamma Fc receptor I (FCGR1A, UniProt P12314). High affinity receptor for the Fc region of immunoglobulins gamma. Functions in both innate and adaptive immune responses.
Tyrosine-protein kinase Lyn (LYN, UniProt P07948), EC 2.7.10.2
1-phosphatidylinositol 4,5-bisphosphate phosphodiesterase gamma-2 (PLCG2, UniProt P16885), EC 3.1.4.11. The production of the second messenger molecules diacylglycerol (DAG) and inositol 1,4,5-trisphosphate (IP3) is mediated by activated phosphatidylinositol-specific phospholipase C enzymes. It is a crucial enzyme in transmembrane signaling.